One subsystem of Published model iRS1597, a genome-scale metabolic model of Arabidopsis thaliana: 2 reactions and 2 genes.
The model file names no subsystems; reactions are grouped by the subsystem or pathway that their identifiers have in BiGG, VMH, KEGG or MetaCyc, so a group may be only a fragment of its pathway.

1. R05351_c
   NAD+ + CoA + Ethylene oxide ⇌ NADH + Acetyl-CoA + H+  (cytoplasm)
   Genes: NRS/ER

2. R06973_c
   H+ + 3-Oxopropanoate ⇌ CO2 + Acetaldehyde  (cytoplasm)
   Genes: AT4G09520

Genes: NRS/ER, AT4G09520

Subsystem: Chloroalkane and chloroalkene degradation